Reaction: CMP + Diisoheptadecanoylphosphatidylglycerophosphate = sn-glycerol 3-phosphate + CDP-1,2-diisoheptadecanoylglycerol
Not balanced or not checked.
Compounds:
- CMP (MNXM1103302; chebi:60377), C9H12N3O8P, charge -2, SMILES NC1=NC(=O)N([C@@H]2O[C@H](COP(=O)([O-])[O-])[C@@H](O)[C@H]2O)C=C1
- Diisoheptadecanoylphosphatidylglycerophosphate (MNXM11392; seedM:cpd15716)
- sn-glycerol 3-phosphate (MNXM66; chebi:57597), C3H7O6P, charge -2, SMILES O=P([O-])([O-])OC[C@H](O)CO
- CDP-1,2-diisoheptadecanoylglycerol (MNXM8379; seedM:cpd15683)

The same reaction in each source database:
- ModelSEED: Glycerol-3-phosphate + CDP-1,2-diisoheptadecanoylglycerol = CMP + Diisoheptadecanoylphosphatidylglycerophosphate

Names: isoheptadecanoyl-CDPdiacylglycerol:sn-glycerol-3-phosphate 3-phosphatidyltransferase; CDP-diacylglycerol--glycerol-3-phosphate 1-phosphatidyltransferase
EC numbers: 2.7.8.5 (CDP-diacylglycerol--glycerol-3-phosphate 1-phosphatidyltransferase)
Source identifiers: ModelSEED rxn10259
MetaNetX MNXR136255
